# CRISPR system Cascade subunit CasC (casC, b2758, UniProt Q46899)

Organism: Escherichia coli K-12 MG1655
General function: defense response to virus
Specific function: CRISPR (clustered regularly interspaced short palindromic repeat), is an adaptive immune system that provides protection against mobile genetic elements (viruses, transposable elements and conjugative plasmids). CRISPR clusters contain sequences complementary to antecedent mobile elements and target invading nucleic acids. CRISPR clusters are transcribed and processed into CRISPR RNA (crRNA).A component of Cascade, which participates in CRISPR interference, the third stage of CRISPR immunity. Cascade binds both crRNA and in a sequence-specific manner negatively supercoiled dsDNA target. This leads to the formation of an R-loop in which the crRNA binds the target DNA, displacing the noncomplementary strand. Cas3 is recruited to Cascade, nicks target DNA and then unwinds and cleaves the target, leading to DNA degradation and invader neutralization. CasCDE alone is also able to form R-loops.

## Gene Ontology
Function: defense response to virus; protein complex; RNA binding